Organism: Homo sapiens

Ligands in cell-cell communication lists:
CD9 (CD9 antigen): listed by NicheNet v2
IL17RC (Interleukin-17 receptor C): listed by Cellinker (via LIANA)

Receptor: IGSF8
Protein name: Immunoglobulin superfamily member 8